Curated chemical-gene interactions, Comparative Toxicogenomics Database
Organism: Rattus norvegicus

The compound results in increased expression of mRNA:
- Bax, Bcl2, Fas, Faslg, Il1b, Mmp3, Mmp7, Tnf, Tnfrsf10b, Tnfsf10, Tp53 (PMID 20043115)
- Prkca, Prkcd (PMID 11983831)
- Myc (PMID 12189186)
- Nos2 (PMID 19056647)
- Pla2g2a (PMID 10025872)
- Ptgs2 (PMID 12458338)

The compound results in increased expression of protein:
- Ccnd1, Cdh1, Nos2, Ptgs2 (PMID 12496057)
- Il6, Tnf (PMID 38078205)
- Ager (PMID 22467055)
- Bcl2 (PMID 31714664)
- Myc (PMID 12189186)
- Pla2g2a (PMID 10025872)

The compound affects the expression of mRNA:
- Ccnd1, Ctnnb1, Esr2, Il4, Il6 (PMID 24080207)
- Bcl2, Bcl2l1, Birc2, Cdkn1a (PMID 17961945)

The compound affects the expression of protein:
- Ccnd1, Cdk2, Cdkn1a, Ctnnb1, Esr2 (PMID 24080207)
- Bcl2, Mmp9, Nos2, Vegfa (PMID 22467055)

The compound results in decreased expression of mRNA:
- Cdkn1b, Cdkn2a (PMID 12189186)
- Apc (PMID 11076880)
- Lcn2 (PMID 20043115)
- Ptgs1 (PMID 17190766)

The compound results in decreased expression of protein:
- Bax, Casp3 (PMID 31714664)
- Cdkn1b, Cdkn2a (PMID 12189186)
- Il10 (PMID 38078205)

The compound results in increased activity of protein:
- Hras (PMID 12839936)
- Pla2g2a (PMID 10025872)

The compound results in increased mutagenesis of gene:
- Kras (PMID 12839936)

The compound results in increased phosphorylation of protein:
- Tp53 (PMID 18239060)

Interactions in context:
- AGER protein results in increased susceptibility to [the compound co-treated with Glucose co-treated with Linoleic Acid] (PMID 22467055)
- Glucose promotes the reaction [the compound results in increased expression of AGER protein] (PMID 22467055)
- Glucose promotes the reaction [Linoleic Acid promotes the reaction [the compound results in increased expression of AGER protein]] (PMID 22467055)
- Linoleic Acid promotes the reaction [the compound results in increased expression of AGER protein] (PMID 22467055)
- Linoleic Acid promotes the reaction [Glucose promotes the reaction [the compound results in increased expression of AGER protein]] (PMID 22467055)
- Losartan inhibits the reaction [Glucose promotes the reaction [Linoleic Acid promotes the reaction [the compound results in increased expression of AGER protein]]] (PMID 22467055)
- Losartan inhibits the reaction [Linoleic Acid promotes the reaction [Glucose promotes the reaction [the compound results in increased expression of AGER protein]]] (PMID 22467055)
- Metformin inhibits the reaction [Glucose promotes the reaction [Linoleic Acid promotes the reaction [the compound results in increased expression of AGER protein]]] (PMID 22467055)
- Metformin inhibits the reaction [Linoleic Acid promotes the reaction [Glucose promotes the reaction [the compound results in increased expression of AGER protein]]] (PMID 22467055)
- [Plant Extracts co-treated with the compound] results in decreased expression of AKT1 mRNA (PMID 23996930)
- [Plant Extracts co-treated with the compound] results in decreased phosphorylation of AKT1 protein (PMID 23996930)
- Etodolac inhibits the reaction [the compound results in decreased expression of APC mRNA] (PMID 11076880)
- Sulindac inhibits the reaction [the compound results in decreased expression of APC mRNA] (PMID 11076880, 12458338)
- pinostrobin inhibits the reaction [the compound results in decreased expression of BAX protein] (PMID 38078205)
- xanthohumol inhibits the reaction [the compound results in decreased expression of BAX protein] (PMID 31714664)
- Aspirin inhibits the reaction [the compound results in increased expression of BCL2 mRNA] (PMID 20043115)
- Linoleic Acid affects the reaction [the compound affects the expression of BCL2 protein] (PMID 22467055)
- [Linoleic Acid co-treated with Glucose] affects the reaction [the compound affects the expression of BCL2 protein] (PMID 22467055)
- pinostrobin inhibits the reaction [the compound results in increased expression of BCL2 protein] (PMID 38078205)
- xanthohumol inhibits the reaction [the compound results in increased expression of BCL2 protein] (PMID 31714664)
- xanthohumol inhibits the reaction [the compound results in decreased expression of CASP3 protein] (PMID 31714664)
- Bexarotene affects the reaction [the compound affects the expression of CCND1 mRNA] (PMID 24080207)
- Bexarotene affects the reaction [the compound affects the expression of CCND1 protein] (PMID 24080207)
- Raloxifene Hydrochloride affects the reaction [the compound affects the expression of CCND1 mRNA] (PMID 24080207)
- Raloxifene Hydrochloride affects the reaction [the compound affects the expression of CCND1 protein] (PMID 24080207)
- [Raloxifene Hydrochloride co-treated with Bexarotene] affects the reaction [the compound affects the expression of CCND1 mRNA] (PMID 24080207)
- [Raloxifene Hydrochloride co-treated with Bexarotene] affects the reaction [the compound affects the expression of CCND1 protein] (PMID 24080207)
- Ro 24-5531 inhibits the reaction [the compound results in increased expression of CCND1 mRNA] (PMID 12496057)
- Ro 24-5531 inhibits the reaction [the compound results in increased expression of CCND1 protein] (PMID 12496057)
- Ursodeoxycholic Acid inhibits the reaction [the compound results in increased expression of CCND1 protein] (PMID 12496057)
- xanthohumol inhibits the reaction [the compound results in increased expression of CCND1 protein] (PMID 31714664)
- Ro 24-5531 inhibits the reaction [the compound results in increased expression of CDH1 protein] (PMID 12496057)
- Ursodeoxycholic Acid inhibits the reaction [the compound results in increased expression of CDH1 protein] (PMID 12496057)
- [Raloxifene Hydrochloride co-treated with Bexarotene] affects the reaction [the compound affects the expression of CDK2 protein] (PMID 24080207)
- [the compound co-treated with Sulindac] results in increased expression of CDKN1A protein (PMID 18644992)
- Bexarotene affects the reaction [the compound affects the expression of CDKN1A protein] (PMID 24080207)
- [Raloxifene Hydrochloride co-treated with Bexarotene] affects the reaction [the compound affects the expression of CDKN1A protein] (PMID 24080207)
- Calcium Chloride inhibits the reaction [the compound results in decreased expression of CDKN1B protein] (PMID 12189186)
- Piroxicam inhibits the reaction [the compound results in decreased expression of CDKN1B protein] (PMID 12189186)
- Sulindac inhibits the reaction [the compound results in decreased expression of CDKN1B protein] (PMID 12189186)
- Calcium Chloride inhibits the reaction [the compound results in decreased expression of CDKN2A mRNA] (PMID 12189186)
- Calcium Chloride inhibits the reaction [the compound results in decreased expression of CDKN2A protein] (PMID 12189186)
- Piroxicam inhibits the reaction [the compound results in decreased expression of CDKN2A mRNA] (PMID 12189186)
- Piroxicam inhibits the reaction [the compound results in decreased expression of CDKN2A protein] (PMID 12189186)
- Sulindac inhibits the reaction [the compound results in decreased expression of CDKN2A mRNA] (PMID 12189186)
- [the compound co-treated with Sulindac] results in increased expression of CSK protein (PMID 18644992)
- [[the compound co-treated with Sulindac] results in increased expression of CSK protein] which results in increased phosphorylation of and results in decreased activity of SRC protein (PMID 18644992)
- the compound results in decreased phosphorylation of and results in increased activity of CTNNB1 protein (PMID 31714664)
- Bexarotene affects the reaction [the compound affects the expression of CTNNB1 mRNA] (PMID 24080207)
- Bexarotene affects the reaction [the compound affects the expression of CTNNB1 protein] (PMID 24080207)
- [Raloxifene Hydrochloride co-treated with Bexarotene] affects the reaction [the compound affects the expression of CTNNB1 mRNA] (PMID 24080207)
- [Raloxifene Hydrochloride co-treated with Bexarotene] affects the reaction [the compound affects the expression of CTNNB1 protein] (PMID 24080207)
- xanthohumol inhibits the reaction [the compound results in decreased phosphorylation of and results in increased activity of CTNNB1 protein] (PMID 31714664)
- Bexarotene affects the reaction [the compound affects the expression of ESR2 mRNA] (PMID 24080207)
- Bexarotene affects the reaction [the compound affects the expression of ESR2 protein] (PMID 24080207)
- Raloxifene Hydrochloride affects the reaction [the compound affects the expression of ESR2 mRNA] (PMID 24080207)
- Raloxifene Hydrochloride affects the reaction [the compound affects the expression of ESR2 protein] (PMID 24080207)
- [Raloxifene Hydrochloride co-treated with Bexarotene] affects the reaction [the compound affects the expression of ESR2 mRNA] (PMID 24080207)
- [Raloxifene Hydrochloride co-treated with Bexarotene] affects the reaction [the compound affects the expression of ESR2 protein] (PMID 24080207)
- Aspirin inhibits the reaction [the compound results in increased expression of FAS mRNA] (PMID 20043115)
- Aspirin inhibits the reaction [the compound results in increased expression of FASLG mRNA] (PMID 20043115)
- Ursodeoxycholic Acid inhibits the reaction [the compound results in increased activity of HRAS protein] (PMID 12839936)
- [Plant Extracts co-treated with the compound] results in decreased expression of IGF1 mRNA (PMID 23996930)
- [Plant Extracts co-treated with the compound] results in decreased expression of IGF1 protein (PMID 23996930)
- [Plant Extracts co-treated with the compound] results in decreased expression of IGF1R mRNA (PMID 23996930)
- pinostrobin inhibits the reaction [the compound results in decreased expression of IL10 protein] (PMID 38078205)
- Aspirin inhibits the reaction [the compound results in increased expression of IL1B mRNA] (PMID 20043115)
- [the compound co-treated with Dextran Sulfate] results in increased expression of IL1B protein (PMID 19028472)
- Melatonin inhibits the reaction [[the compound co-treated with Dextran Sulfate] results in increased expression of IL1B protein] (PMID 19028472)
- Bexarotene affects the reaction [the compound affects the expression of IL4 mRNA] (PMID 24080207)
- [Raloxifene Hydrochloride co-treated with Bexarotene] affects the reaction [the compound affects the expression of IL4 mRNA] (PMID 24080207)
- pinostrobin inhibits the reaction [the compound results in increased expression of IL6 protein] (PMID 38078205)
- Ursodeoxycholic Acid inhibits the reaction [the compound results in increased mutagenesis of KRAS gene] (PMID 12839936)
- Aspirin inhibits the reaction [the compound results in decreased expression of LCN2 mRNA] (PMID 20043115)
- [Plant Extracts co-treated with the compound] results in increased expression of MIR126 mRNA (PMID 23996930)
- [the compound co-treated with Dextran Sulfate] results in increased expression of MKI67 protein (PMID 19028472)
- Melatonin inhibits the reaction [[the compound co-treated with Dextran Sulfate] results in increased expression of MKI67 protein] (PMID 19028472)
- Aspirin inhibits the reaction [the compound results in increased expression of MMP3 mRNA] (PMID 20043115)
- Aspirin inhibits the reaction [the compound results in increased expression of MMP7 mRNA] (PMID 20043115)
- Glucose affects the reaction [the compound affects the expression of MMP9 protein] (PMID 22467055)
- Linoleic Acid affects the reaction [the compound affects the expression of MMP9 protein] (PMID 22467055)
- [Linoleic Acid co-treated with Glucose] affects the reaction [the compound affects the expression of MMP9 protein] (PMID 22467055)
- [Plant Extracts co-treated with the compound] results in decreased expression of MTOR mRNA (PMID 23996930)
- [Plant Extracts co-treated with the compound] results in decreased phosphorylation of MTOR protein (PMID 23996930)
- Calcium Chloride inhibits the reaction [the compound results in increased expression of MYC mRNA] (PMID 12189186)
- Calcium Chloride inhibits the reaction [the compound results in increased expression of MYC protein] (PMID 12189186)
- Piroxicam inhibits the reaction [the compound results in increased expression of MYC mRNA] (PMID 12189186)
- Piroxicam inhibits the reaction [the compound results in increased expression of MYC protein] (PMID 12189186)
- Sulindac inhibits the reaction [the compound results in increased expression of MYC mRNA] (PMID 12189186)
- Sulindac inhibits the reaction [the compound results in increased expression of MYC protein] (PMID 12189186)
- xanthohumol inhibits the reaction [the compound results in increased expression of MYC protein] (PMID 31714664)
- [the compound co-treated with Dextran Sulfate] results in increased expression of NFKB1 protein (PMID 19028472)
- Melatonin inhibits the reaction [[the compound co-treated with Dextran Sulfate] results in increased expression of NFKB1 protein] (PMID 19028472)
- Linoleic Acid affects the reaction [the compound affects the expression of NOS2 protein] (PMID 22467055)
- [Linoleic Acid co-treated with Glucose] affects the reaction [the compound affects the expression of NOS2 protein] (PMID 22467055)
- [Plant Extracts co-treated with the compound] results in decreased expression of NOS2 mRNA (PMID 23996930)
- [Plant Extracts co-treated with the compound] results in decreased expression of NOS2 protein (PMID 23996930)
- Ro 24-5531 inhibits the reaction [the compound results in increased expression of NOS2 protein] (PMID 12496057)
- Ursodeoxycholic Acid inhibits the reaction [the compound results in increased expression of NOS2 protein] (PMID 12496057)
- xanthohumol inhibits the reaction [the compound results in increased expression of NOS2 mRNA] (PMID 31714664)
- [the compound co-treated with Dextran Sulfate] results in increased expression of PCNA protein (PMID 19028472)
- Melatonin inhibits the reaction [[the compound co-treated with Dextran Sulfate] results in increased expression of PCNA protein] (PMID 19028472)
- Ursodeoxycholic Acid inhibits the reaction [the compound results in increased activity of PLA2G2A protein] (PMID 10025872)
- Ursodeoxycholic Acid inhibits the reaction [the compound results in increased expression of PLA2G2A mRNA] (PMID 10025872)
- Ursodeoxycholic Acid inhibits the reaction [the compound results in increased expression of PLA2G2A protein] (PMID 10025872)
- [Curcumin co-treated with the compound] results in increased expression of PTGS2 mRNA (PMID 17190766)
- Ro 24-5531 inhibits the reaction [the compound results in increased expression of PTGS2 protein] (PMID 12496057)
- Ursodeoxycholic Acid inhibits the reaction [the compound results in increased expression of PTGS2 mRNA] (PMID 12839936)
- Ursodeoxycholic Acid inhibits the reaction [the compound results in increased expression of PTGS2 protein] (PMID 12496057, 12839936)
- xanthohumol inhibits the reaction [the compound results in increased expression of PTGS2 mRNA] (PMID 31714664)
- [2-amino-1-methyl-6-phenylimidazo(4,5-b)pyridine co-treated with the compound] results in increased expression of STAT1 mRNA (PMID 18424890)
- [the compound co-treated with Dextran Sulfate] results in increased expression of STAT3 protein (PMID 19028472)
- Melatonin inhibits the reaction [[the compound co-treated with Dextran Sulfate] results in increased expression of STAT3 protein] (PMID 19028472)
- Aspirin inhibits the reaction [the compound results in increased expression of TNF mRNA] (PMID 20043115)
- [the compound co-treated with Dextran Sulfate] results in increased expression of TNF protein (PMID 19028472)
- Melatonin inhibits the reaction [[the compound co-treated with Dextran Sulfate] results in increased expression of TNF protein] (PMID 19028472)
- pinostrobin inhibits the reaction [the compound results in increased expression of TNF protein] (PMID 38078205)
- Aspirin inhibits the reaction [the compound results in increased expression of TNFRSF10B mRNA] (PMID 20043115)
- Aspirin inhibits the reaction [the compound results in increased expression of TNFSF10 mRNA] (PMID 20043115)
- [Plant Extracts co-treated with the compound] results in decreased expression of VCAM1 mRNA (PMID 23996930)
- [Plant Extracts co-treated with the compound] results in decreased expression of VCAM1 protein (PMID 23996930)
- [Linoleic Acid co-treated with Glucose] affects the reaction [the compound affects the expression of VEGFA protein] (PMID 22467055)
- [2-amino-1-methyl-6-phenylimidazo(4,5-b)pyridine co-treated with the compound] results in increased expression of VEGFC mRNA (PMID 18424890)

Effects on cell and tissue processes:
- the compound results in increased cell population proliferation, in Colon (PMID 11809530, 24080207)
- the compound results in increased cell population proliferation, in Colon, Cells (PMID 38078205)
- Bexarotene inhibits the reaction [the compound results in increased cell population proliferation], in Colon (PMID 24080207)
- Bexarotene promotes the reaction [Raloxifene Hydrochloride inhibits the reaction [the compound results in increased cell population proliferation]], in Colon (PMID 24080207)
- [epigallocatechin gallate co-treated with Sulindac] inhibits the reaction [the compound results in increased cell population proliferation], in Colon (PMID 11809530)
- epigallocatechin gallate inhibits the reaction [the compound results in increased cell population proliferation], in Colon (PMID 11809530)
- pinostrobin inhibits the reaction [the compound results in increased cell population proliferation], in Colon, Cells (PMID 38078205)
- [Plant Extracts co-treated with the compound] results in decreased cell population proliferation, in Colon (PMID 23996930)
- Raloxifene Hydrochloride inhibits the reaction [the compound results in increased cell population proliferation], in Colon (PMID 24080207)
- Raloxifene Hydrochloride promotes the reaction [Bexarotene inhibits the reaction [the compound results in increased cell population proliferation]], in Colon (PMID 24080207)
- Sulindac inhibits the reaction [the compound results in increased cell population proliferation], in Colon (PMID 11809530)
- the compound results in increased detection of oxidative stress, in Colon (PMID 38078205)
- [the compound results in increased detection of oxidative stress] which results in increased abundance of Malondialdehyde, in Colon (PMID 38078205)
- pinostrobin inhibits the reaction [[the compound results in increased detection of oxidative stress] which results in increased abundance of Malondialdehyde], in Colon (PMID 38078205)
- the compound results in increased leukocyte migration involved in inflammatory response, in Colon (PMID 38078205)
- pinostrobin inhibits the reaction [the compound results in increased leukocyte migration involved in inflammatory response], in Colon (PMID 38078205)
- the compound affects lipid catabolic process, in Colon (PMID 31714664)
- [the compound affects lipid catabolic process] which results in increased abundance of Malondialdehyde, in Colon (PMID 31714664)
- xanthohumol inhibits the reaction [[the compound affects lipid catabolic process] which results in increased abundance of Malondialdehyde], in Colon (PMID 31714664)
- the compound results in increased lipid oxidation, in Colon (PMID 38078205)
- [the compound results in increased lipid oxidation] which results in increased abundance of Malondialdehyde, in Colon (PMID 38078205)
- pinostrobin inhibits the reaction [[the compound results in increased lipid oxidation] which results in increased abundance of Malondialdehyde], in Colon (PMID 38078205)
- the compound results in increased mitotic cell cycle, in Colon, Epithelial Cells (PMID 38078205)
- pinostrobin inhibits the reaction [the compound results in increased mitotic cell cycle], in Colon, Epithelial Cells (PMID 38078205)
- the compound affects nucleus organization, in Colon, Epithelial Cells (PMID 38078205)
- pinostrobin inhibits the reaction [the compound affects nucleus organization], in Colon, Epithelial Cells (PMID 38078205)
- the compound results in increased positive regulation of apoptotic process, in Colon (PMID 17961945)

Compound: Azoxymethane (MeSH D001397)
